Washc4 mouse PMID:33749590
GO-CAM causal activity model. Organism: Mus musculus.
Gene products: Washc4

Activities:
1. activity of Washc4 [mutant phenotype: PMID 33749590]
   occurs in: brain [PMID 33749590]
   is causally upstream of or within endolysosomal toll-like receptor signaling pathway [mutant phenotype: PMID 33749590]

2. activity of Washc4 [mutant phenotype: PMID 33749590]
   is causally upstream of or within regulation of protein complex stability [mutant phenotype: PMID 33749590]

3. activity of Washc4 [mutant phenotype: PMID 33749590]
   is causally upstream of or within neuromuscular process [mutant phenotype: PMID 33749590]

4. activity of Washc4 [mutant phenotype: PMID 33749590]
   is causally upstream of or within cognition [mutant phenotype: PMID 33749590]